Relations of Homo sapiens UBE2F in Comparative Toxicogenomics Database, through Pathway Commons

UBE2F is affected by CH-223191 [PMID 28655636]; Salinomycin [PMID 19682730]; acrylamide [PMID 32763439]; all-trans-retinoic acid [PMID 21934132, 23724009]; arsenite(3-) [PMID 23974009]; atrazine [PMID 22378314]; carbamazepine [PMID 25979313]; chloropicrin [PMID 26352163]; cyclosporin A [PMID 25562108]; sunitinib [PMID 31533062]; trichostatin A [PMID 28542535].